Reaction catalysed:
- L-methionine + H(+) = 3-(methylsulfanyl)propanamine + CO2
Rhea reactions: L-methionine + H(+) = 3-(methylsulfanyl)propanamine + CO2 (RHEA:17757)
Cofactors recorded on its proteins: pyridoxal 5'-phosphate (1)

Swiss-Prot proteins (1 in 1 organisms):
- Streptomyces sp: mdc (A0A0G4DBU7)

This is EC 4.1.1.57, methionine decarboxylase.
Other names: L-methionine carboxy-lyase; L-methionine decarboxylase
Class: Lyases (EC 4.-.-.-) > Carbon-carbon lyases (EC 4.1.-.-) > Carboxy-lyases (EC 4.1.1.-)
Comments:
- A pyridoxal 5'-phosphate enzyme, identified in bacteria of the Streptomyces genus, the fern Dryopteris filix-mas, and the marine dinoflagellate Crypthecodinium cohnii.
- The expressed enzyme also has activity with L-2-aminohexanoate (L-norleucine).
